PAGR1: pathway-derived functional interactions
Reactome functional interaction network. Organism: Homo sapiens.

- PAGR1 acts on [catalysis, same complex, same reaction, shared input] H3-3A, H3C1, H3C15, H4C1, POLR2A, POLR2B, POLR2C, POLR2D, POLR2E, POLR2F, POLR2G, POLR2H, POLR2I, POLR2J, POLR2K, POLR2L.
- PAGR1 acts on [catalysis, same complex, shared input] EP300, NCOA3, RARA, RARG, RXRA.
- PAGR1 acts on [catalysis, shared input] AJUBA, EED, EZH2, HDAC3, NCOR1, RBBP4, RBBP7, SUZ12.
- PAGR1 acts on and is inhibited (-) by [activation, inhibition, same complex, same reaction, shared input] EGR2.
- PAGR1 acts on and is inhibited (-) by [activation, inhibition] HOXB3.
- PAGR1 is acted on by [activation] HOXA1.
- PAGR1 is acted on by [expression control, same complex, shared input] CTCF, YY1.
- PAGR1 is acted on by [expression control] NRF1, ZNF263.
- PAGR1 is functionally linked, without direction, to [same complex, same reaction, shared input] ASH2L, DPY30, HOXB1, KDM6A, KMT2C, KMT2D, MEIS1, NCOA6, PAXIP1, PBX1, PKNOX1, RBBP5, WDR5.
- PAGR1 is functionally linked, without direction, to [same complex, shared input] CCNC, CDK8, CREBBP, JUN, MAFB, MED1, MED10, MED12, MED13, MED14, MED16, MED17, MED20, MED23, MED24, MED27, MED30, MED31, MED4, MED6, MED7, NCOA1, NCOA2, NCOA4, PAX6, PPARG, PPARGC1A, PPARGC1B, RARB.
- PAGR1 is functionally linked, without direction, to [same reaction] CNOT6, CNOT9, PIAS2, ZNF335.
- PAGR1 is functionally linked, without direction, to [shared input] PCGF2.